References for The Major Facilitator Superfamily (MFS) (TC 2.A.1) (part 7 of 8)

Shi, Z., H. Zeng, B. Zhao, C. Zeng, F. Zhang, Z. Liu, H.Y. Kwan, and T. Su. (2024). Sulforaphane reverses the enhanced NSCLC metastasis by regulating the miR-7-5p/c-Myc/LDHA axis in the acidic tumor microenvironment. Phytomedicine 133: 155874.
Shim, M.S., J.Y. Kim, K.H. Lee, H.K. Jung, B.A. Carlson, X.M. Xu, D.L. Hatfield, and B.J. Lee. (2011). l(2)01810 is a novel type of glutamate transporter that is responsible for megamitochondrial formation. Biochem. J. 439: 277-286.
Shimazu, M., T. Sekito, K. Akiyama, Y. Ohsumi, and Y. Kakinuma. (2005). A family of basic amino acid transporters of the vacuolar membrane from Saccharomyces cerevisiae. J. Biol. Chem. 280: 4851-4857.
Shin DS., Zhao R., Fiser A. and Goldman DI. (2012). Functional roles of the A335 and G338 residues of the proton-coupled folate transporter (PCFT-SLC46A1) mutated in hereditary folate malabsorption. Am J Physiol Cell Physiol. 303(8):C834-42.
Shin, D.S., R. Zhao, E.H. Yap, A. Fiser, and I.D. Goldman. (2012). A P425R mutation of the proton-coupled folate transporter causing hereditary folate malabsorption produces a highly selective alteration in folate binding. Am. J. Physiol. Cell Physiol. 302: C1405-1412.
Shin, D.S., S.H. Min, L. Russell, R. Zhao, A. Fiser, and I.D. Goldman. (2010). Functional roles of aspartate residues of the proton-coupled folate transporter (PCFT-SLC46A1); a D156Y mutation causing hereditary folate malabsorption. Blood 116: 5162-5169.
Shin, H.J., N. Anzai, A. Enomoto, X. He, do K. Kim, H. Endou, and Y. Kanai. (2007). Novel liver-specific organic anion transporter OAT7 that operates the exchange of sulfate conjugates for short chain fatty acid butyrate. Hepatology. 45: 1046-1055.
Shinnick, S.G., S.A. Perez, and M.F. Varela. (2003). Altered substrate selection of the melibiose transporter (MelY) of Enterobacter cloacae involving point mutations in Leu-88, Leu-91, and Ala-182 that confer enhanced maltose transport. J. Bacteriol. 185: 3672-3677.
Shiraya, K., T. Hirata, R. Hatano, S. Nagamori, P. Wiriyasermkul, P. Jutabha, M. Matsubara, S. Muto, H. Tanaka, S. Asano, N. Anzai, H. Endou, A. Yamada, H. Sakurai, and Y. Kanai. (2010). A novel transporter of SLC22 family specifically transports prostaglandins and co-localizes with 15-hydroxyprostaglandin dehydrogenase in renal proximal tubules. J. Biol. Chem. 285: 22141-22151.
Shishmarev, D., C.Q. Fontenelle, I. Kuprov, B. Linclau, and P.W. Kuchel. (2018). Transmembrane Exchange of Fluorosugars: Characterization of Red Cell GLUT1 Kinetics Using F NMR. Biophys. J. 115: 1906-1919.
Šikić, K., T. M A Peters, E. Marušić, I. Čulo Čagalj, D. Petković Ramadža, T. Žigman, K. Fumić, E. Fernandez, K. Gevaert, &.#.3.8.1.;. Debeljak, R. A Wevers, and I. Barić. (2022). Abnormal concentrations of acetylated amino acids in cerebrospinal fluid in acetyl-CoA transporter deficiency. J Inherit Metab Dis. [Epub: Ahead of Print]
Sim, S.Y., E.J. Hong, Y. Kim, and H.S. Lee. (2014). Analysis of cepA encoding an efflux pump-like protein in Corynebacterium glutamicum. J Microbiol 52: 278-283.
Singh, A.K. and R. Singh. (2020). Cardiovascular outcomes with SGLT-2 inhibitors and GLP-1 receptor agonist in Asians with type 2 diabetes: A systematic review and meta-analysis of cardiovascular outcome trials. Diabetes Metab Syndr 14: 715-722. [Epub: Ahead of Print]
Singh, G. and Y. Akhter. (2021). Molecular insights into the differential efflux mechanism of Rv1634 protein, a multidrug transporter of major facilitator superfamily in Mycobacterium tuberculosis. Proteins. [Epub: Ahead of Print]
Sionov, R.V., S. Banerjee, S. Bogomolov, R. Smoum, R. Mechoulam, and D. Steinberg. (2022). Targeting the Achilles'' Heel of Multidrug-Resistant by the Endocannabinoid Anandamide. Int J Mol Sci 23:.
Siskind, L.J., L. Feinstein, T. Yu, J.S. Davis, D. Jones, J. Choi, J.E. Zuckerman, W. Tan, R.B. Hill, J.M. Hardwick, and M. Colombini. (2008). Anti-apoptotic Bcl-2 Family proteins disassemble ceramide channels. J. Biol. Chem. 283: 6622-6630.
Skelly, P.J., J.W. Kim, J. Cunningham, and C.B. Shoemaker. (1994). Cloning, characterization, and functional expression of cDNAs encoding glucose transporter proteins from the human parasite Schistosoma mansoni. J. Biol. Chem. 269: 4247-4253.
Slavetinsky, C.J., A. Peschel, and C.M. Ernst. (2012). Alanyl-phosphatidylglycerol and lysyl-phosphatidylglycerol are translocated by the same MprF flippases and have similar capacities to protect against the antibiotic daptomycin in Staphylococcus aureus. Antimicrob. Agents Chemother. 56: 3492-3497.
Sloothaak, J., M. Schilders, P.J. Schaap, and L.H. de Graaff. (2014). Overexpression of the Aspergillus niger GatA transporter leads to preferential use of D-galacturonic acid over D-xylose. AMB Express 4: 66.
Smirnova, I., V. Kasho, and H.R. Kaback. (2011). Lactose permease and the alternating access mechanism. Biochemistry 50: 9684-9693.
Smirnova, I., V. Kasho, J. Sugihara, and H.R. Kaback. (2011). Opening the periplasmic cavity in lactose permease is the limiting step for sugar binding. Proc. Natl. Acad. Sci. USA 108: 15147-15151.
Smit, A., S.G. Moses, I.S. Pretorius, and R.R. Cordero Otero. (2008). The Thr505 and Ser557 residues of the AGT1-encoded α- glucoside transporter are critical for maltotriose transport in Saccharomyces cerevisiae. J. Appl. Microbiol. 104: 1103-1111.
Smith, D.J., J. Park, J.M. Tiedje, and W.W. Mohn. (2007). A large gene cluster in Burkholderia xenovorans encoding abietane diterpenoid catabolism. J. Bacteriol. 189: 6195-6204.
Smith, K.P., S. Kumar, and M.F. Varela. (2009). Identification, cloning, and functional characterization of EmrD-3, a putative multidrug efflux pump of the major facilitator superfamily from Vibrio cholerae O395. Arch. Microbiol. 191: 903-911.
Soares-Silva, I., J. Sá-Pessoa, V. Myrianthopoulos, E. Mikros, M. Casal, and G. Diallinas. (2011). A substrate translocation trajectory in a cytoplasm-facing topological model of the monocarboxylate/H⁺ symporter Jen1p. Mol. Microbiol. 81: 805-817.
Soares-Silva, I., S. Paiva, P. Kötter, K.D. Entian, and M. Casal. (2013). The disruption of JEN1 from Candida albicans impairs the transport of lactate. Mol. Membr. Biol. 21: 403-411.
Son, H.Y., S.W. Sohn, S.H. Im, H.J. Kim, M.K. Lee, B. Gombojav, H.S. Kwon, D.S. Park, H.L. Kim, K.U. Min, J. Sung, J.S. Seo, and J.I. Kim. (2015). Family-Based Association Study of Pulmonary Function in a Population in Northeast Asia. PLoS One 10: e0139716.
Song, Y., J. Wang, Y. Sun, S. Dong, G. Yu, W. Lin, Y. Xiong, Y. Tan, Y. Xiong, G. Jiang, J. Wang, X. Liao, and L. Liu. (2025). Targeting bacterial efflux pump effectively enhances the efficacy of Ru-based antibacterial agents against Gram-negative pathogen. J Inorg Biochem 263: 112772.
Soo, V.W., P. Hanson-Manful, and W.M. Patrick. (2011). Artificial gene amplification reveals an abundance of promiscuous resistance determinants in Escherichia coli. Proc. Natl. Acad. Sci. USA 108: 1484-1489.
Srinivas, S.R., P.D. Prasad, N.S. Umapathy, V. Ganapathy, and P.S. Shekhawat. (2007). Transport of butyryl-L-carnitine, a potential prodrug, via the carnitine transporter OCTN2 and the amino acid transporter ATB0,+. Am. J. Physiol. Gastrointest Liver Physiol 293: G1046-1053.
Stadler, R., M. Büttner, P. Ache, R. Hedrich, N. Ivashikina, M. Melzer, S.M. Shearson, S.M. Smith, and N. Sauer. (2003). Diurnal and light-regulated expression of AtSTP1 in guard cells of Arabidopsis. Plant Physiol. 133: 528-537.
Stasyk, O.G., M.M. Maidan, O.V. Stasyk, P. Van Dijck, J.M. Thevelein, and A.A. Sibirny. (2008). Identification of hexose transporter-like sensor HXS1 and functional hexose transporter HXT1 in the methylotrophic yeast Hansenula polymorpha. Eukaryot. Cell. 7(4): 735-746.
Stasyk, O.V., O.G. Stasyk, J. Komduur, M. Veenhuis, J.M. Cregg, and A.A. Sibirny. (2004). A hexose transporter homologue controls glucose repression in the methylotrophic yeast Hansenula polymorpha. J. Biol. Chem. 279: 8116-8125.
Staub, J.M., L. Brand, M. Tran, Y. Kong, and S.G. Rogers. (2012). Bacterial glyphosate resistance conferred by overexpression of an E. coli membrane efflux transporter. J Ind Microbiol Biotechnol 39: 641-647.
Staubitz, P., H. Neumann, T. Schneider, I. Wiedemann, and A. Peschel. (2004). MprF-mediated biosynthesis of lysylphosphatidylglycerol, an important determinant in staphylococcal defensin resistance. FEMS Microbiol. Lett. 231: 67-71.
Stolz, J. (2003). Isolation and characterization of the plasma membrane biotin transporter from Schizosaccharomyces pombe. Yeast. 20: 221-231.
Stolz, J., H.J. Wöhrmann, and C. Vogl. (2005). Amiloride uptake and toxicity in fission yeast are caused by the pyridoxine transporter encoded by bsu1+ (car1+). Eukaryot. Cell. 4: 319-326.
Stolz, J., T. Caspari, A.M. Carr, N. Sauer. (2004). Cell division defects of Schizosaccharomyces pombe liz1- mutants are caused by defects in pantothenate uptake. Euk. Cell 3: 406-412.
Stolz, J., U. Hoja, S, Meier, N. Sauer, and E. Schweizer. (2000). Identification of the plasma membrane H+-biotin symporter of Saccharomyces cerevisiae by rescue of a fatty acid-auxotrophic mutant. J. Biol. Chem. 274: 18741-18746.
Stout, K.A., A.R. Dunn, C. Hoffman, and G.W. Miller. (2019). The Synaptic Vesicle Glycoprotein 2: Structure, Function, and Disease Relevance. ACS Chem Neurosci 10: 3927-3938.
Strohm, A.K., L.M. Vaughn, and P.H. Masson. (2015). Natural variation in the expression of ORGANIC CATION TRANSPORTER 1 affects root length responses to cadaverine in Arabidopsis. J Exp Bot 66: 853-862.
Stroobants, K., J.R. Kumita, N.J. Harris, D.Y. Chirgadze, C.M. Dobson, P.J. Booth, and M. Vendruscolo. (2017). Amyloid-like Fibrils from an α-Helical Transmembrane Protein. Biochemistry 56: 3225-3233.
Sturm, A., V. Gorboulev, D. Gorbunov, T. Keller, C. Volk, B.M. Schmitt, P. Schlachtbauer, G. Ciarimboli, and H. Koepsell. (2007). Identification of cysteines in rat organic cation transporters rOCT1 (C322, C451) and rOCT2 (C451) critical for transport activity and substrate affinity. Am. J. Physiol. Renal Physiol 293: F767-779.
Su X. and Tsang JS. (2013). Existence of a robust haloacid transport system in a Burkholderia species bacterium. Biochim Biophys Acta. 1828(2):187-92.
Su, X., R. Li, K.F. Kong, and J.S. Tsang. (2016). Transport of haloacids across biological membranes. Biochim. Biophys. Acta. 1858: 3061-3070.
Subramanian, V.S., J.S. Marchant, and H.M. Said. (2008). Apical membrane targeting and trafficking of the human proton-coupled transporter in polarized epithelia. Am. J. Physiol. Cell Physiol. 294: C233-240.
Sugihara, J., I. Smirnova, V. Kasho, and H.R. Kaback. (2011). Sugar recognition by CscB and LacY. Biochemistry 50: 11009-11014.
Sugimoto, N., T. Iwaki, S. Chardwiriyapreecha, M. Shimazu, M. Kawano, T. Sekito, K. Takegawa, and Y. Kakinuma. (2011). Atg22p, a vacuolar membrane protein involved in the amino acid compartmentalization of Schizosaccharomyces pombe. Biosci. Biotechnol. Biochem. 75: 385-387.
Sugita, T. and K. Koketsu. (2022). Transporter Engineering Enables the Efficient Production of Lacto--triose II and Lacto--tetraose in. J Agric Food Chem 70: 5106-5114.
Suman, T.Y., S.Y. Kim, D.H. Yeom, Y. Jang, T.Y. Jeong, and J. Jeon. (2023). Transcriptome and computational approaches highlighting the molecular regulation of Zacco platypus induced by mesocosm exposure to common disinfectant chlorine. Chemosphere 319: 137989.
Sun, F., X. Cao, D. Yu, D. Hu, Z. Yan, Y. Fan, C. Wang, and A. Wu. (2022). AaTAS1 and AaMFS1 genes for biosynthesis or efflux transport of tenuazonic acid and pathogenicity of Alternaria alternata. Mol. Plant Microbe Interact. [Epub: Ahead of Print]
Sun, L., X. Zeng, C. Yan, X. Sun, X. Gong, Y. Rao, and N. Yan. (2012). Crystal structure of a bacterial homologue of glucose transporters GLUT1-4. Nature 490: 361-366.
Sun, M. and Q. Zheng. (2019). Key Factors in Conformation Transformation of an Important Neuron.ic Protein Glucose Transport 3 Revealed by Molecular Dynamics Simulation. ACS Chem Neurosci. [Epub: Ahead of Print]
Sun, M., F. Lin, C. Yue, Z. Wei, C. Liu, D. Liu, X. Chen, Q. Li, Z. Liu, J. Han, Z. Cui, Q. Mao, X. Li, P. Zhang, B. Zhang, X. Fu, H. Wang, Y. Mou, and S. Wang. (2025). Scaffold hopping-based structural modification of tranilast led to the identification of HNW005 as a promising NLRP3 inflammasome and URAT1 dual inhibitor for the treatment of gouty arthritis. Eur J Med Chem 292: 117644.
Sun, Y. and C.K. Vanderpool. (2011). Regulation and function of Escherichia coli sugar efflux transporter A (SetA) during glucose-phosphate stress. J. Bacteriol. 193: 143-153.
Sutter, M.L., L. Console, A.F. Fahner, S.L. Samodelov, Z. Gai, G. Ciarimboli, C. Indiveri, G.A. Kullak-Ublick, and M. Visentin. (2021). The role of cholesterol recognition (CARC/CRAC) mirror codes in the allosterism of the human organic cation transporter 2 (OCT2, SLC22A2). Biochem Pharmacol 194: 114840.
Suzawa, K., A. Yukita, T. Hayata, T. Goto, H. Danno, T. Michiue, K.W. Cho, and M. Asashima. (2007). Xenopus glucose transporter 1 (xGLUT1) is required for gastrulation movement in Xenopus laevis. Int J Dev Biol 51: 183-190.
Sveinsdóttir, H.S., A. Decker, C. Christensen, P.B. Lucena, H. Þorsteinsson, E. Richert, V.H. Maier, R. Cornell, and K.&.#.1.9.8.;. Karlsson. (2022). Motility phenotype in a zebrafish vmat2 mutant. PLoS One 17: e0259753.
Swain, K., I. Casabon, L.D. Eltis, and W.W. Mohn. (2012). Two transporters essential for reassimilation of novel cholate metabolites by Rhodococcus jostii RHA1. J. Bacteriol. 194: 6720-6727.
Swapna, G.V.T., N. Dube, M.J. Roth, and G.T. Montelione. (2024). Modeling Alternative Conformational States of Pseudo-Symmetric Solute Carrier Transporters using Methods from Machine Learning. bioRxiv.
Sweet, D.H. and J.B. Pritchard. (1999). rOCT2 is a basolateral potential-driven carrier, not an organic cation/proton exchanger. Am. J. Physiol. 277: F890-898.
Tahlan, K., S.K. Ahn, A. Sing, T.D. Bodnaruk, A.R. Willems, A.R. Davidson, and J.R. Nodwell. (2007). Initiation of actinorhodin export in Streptomyces coelicolor. Mol. Microbiol. 63: 937-940.
Tailor, C.S., B.J. Willett, and D. Kabat. (1999). A putatve cell surface receptor for anemia-inducing feline leukemia virus subgroup C is a member of a transporter superfamily. Virology 73: 6500-6505.
Takahashi, M., H. Kishimoto, Y. Shirasaka, and K. Inoue. (2020). Functional characterization of monocarboxylate transporter 12 (SLC16A12/MCT12) as a facilitative creatine transporter. Drug Metab Pharmacokinet. [Epub: Ahead of Print]
Takanaga H. and Frommer WB. (2010). Facilitative plasma membrane transporters function during ER transit. FASEB J. 24(8):2849-58.
Tamai, I., R. Ohashi, J. Nezu, H. Yabuuchi, A. Oku, M. Shimane, Y. Sai, and A. Tsuji. (1998). Molecular and functional identification of sodium ion-dependent, high affinity human carnitine transporter OCTN2. J. Biol. Chem. 273: 20378-20382.
Tamayo, E., B. Nada, I. Hafermann, and J.P. Benz. (2024). Correlating sugar transporter expression and activities to identify transporters for an orphan sugar substrate. Appl. Microbiol. Biotechnol. 108: 83.
Tan, G. and F. Meier-Abt. (2021). Differential expression of hydroxyurea transporters in normal and polycythemia vera hematopoietic stem and progenitor cell subpopulations. Exp Hematol. [Epub: Ahead of Print]
Tan, M., Q. Pan, C. Yu, X. Zhai, J. Gu, L. Tao, and D. Xu. (2024). PIGT promotes cell growth, glycolysis, and metastasis in bladder cancer by modulating GLUT1 glycosylation and membrane trafficking. J Transl Med 22: 5.
Tan, P.K., T.M. Ostertag, and J.N. Miner. (2016). Mechanism of high affinity inhibition of the human urate transporter URAT1. Sci Rep 6: 34995.
Tanabe, T., H. Nakao, T. Kuroda, T. Tsuchiya, and S. Yamamoto. (2006). Involvement of the Vibrio parahaemolyticus pvsC gene in export of the siderophore vibrioferrin. Microbiol Immunol 50: 871-876.
Tanabe, T., T. Funahashi, H. Nakao, S.-I. Miyoshi, S. Shinoda, and S. Yamamoto. (2003). Identification and characterization of genes required for biosynthesis and transport of the siderophore vibrioferrin in Vibrio parahaemolyticus. J. Bacteriol. 185: 6938-6949.
Tanaka, M., Y. Miyamoto, K. Sasa, K. Yoshimura, A. Yamada, T. Shirota, and R. Kamijo. (2022). Low oxygen tension suppresses the death of chondrocyte-like ATDC5 cells induced by interleukin-1ß. In Vitro Cell Dev Biol Anim. [Epub: Ahead of Print]
Tang, G., B. Jiang, Y. Huang, M. Fu, L. Wu, and R. Wang. (2011). Identification of a novel bacterial k(+) channel. J. Membr. Biol. 242: 153-164.
Tanner, W. (2000). The Chlorella hexose/H+-symporters. Int Rev Cytol 200: 101-141.
Tavoulari, S. and S. Frillingos. (2008). Substrate selectivity of the melibiose permease (MelY) from Enterobacter cloacae. J. Mol. Biol. 376: 681-693.
Taylor, C.A., K.N. Stanley, and A.D. Shirras. (1997). The Orct gene of Drosophila melanogaster codes for a putative organic cation transporter with six or 12 transmembrane domains. Gene 201: 69-74.
Teijeira, F., R.V. Ullán, S.M. Guerra, C. García-Estrada, I. Vaca, and J.F. Martín. (2009). The transporter CefM involved in translocation of biosynthetic intermediates is essential for cephalosporin production. Biochem. J. 418: 113-124.
Teixeira, B.M., I. Figueiredo, M. Raimundo, H. Quental, A.L. Carvalho, R. Silva, J. Murta, and J.P. Marques. (2025). Expanding the mutational and phenotypical spectrum of FHONDA syndrome. Eur J Ophthalmol 35: NP10-NP15.
Tejada-Jiménez, M., A. Galván, and E. Fernández. (2011). Algae and humans share a molybdate transporter. Proc. Natl. Acad. Sci. USA 108: 6420-6425.
Tenreiro, S., P.A. Nunes, C.A. Viegas, M.S. Neves, M.C. Teixeira, M.G. Cabral, and I. Sá-Correia. (2002). AQR1 gene (ORF YNL065w) encodes a plasma membrane transporter of the major facilitator superfamily that confers resistance to short-chain monocarboxylic acids and quinidine in Saccharomyces cerevisiae. Biochem. Biophys. Res. Commun. 292: 741-748.
Teranishi, Y., M. Inoue, N.G. Yamamoto, T. Kihara, B. Wiehager, T. Ishikawa, B. Winblad, S. Schedin-Weiss, S. Frykman, and L.O. Tjernberg. (2015). Proton myo-inositol cotransporter is a novel γ-secretase associated protein that regulates Aβ production without affecting Notch cleavage. FEBS J. 282: 3438-3451.
Thévenod, F., R. Herbrechter, C. Schlabs, A. Pethe, W.K. Lee, N.A. Wolff, and E. Roussa. (2023). Role of the SLC22A17/lipocalin-2 receptor in renal endocytosis of proteins/metalloproteins: A focus on iron- and cadmium-binding proteins. Am. J. Physiol. Renal Physiol. [Epub: Ahead of Print]
Thompson, S.A., E.V. Maani, A.H. Lindell, C.J. King, and J.V. McArthur. (2007). Novel tetracycline resistance determinant isolated from an environmental strain of Serratia marcescens. Appl. Environ. Microbiol. 73: 2199-2206.
Tian, W., J. Qin, C. Lian, Q. Yao, and X. Wang. (2022). Identification of a major facilitator superfamily protein that is beneficial to L-lactic acid production by Bacillus coagulans at low pH. BMC Microbiol 22: 310.
Tirosh, O., N. Sigal, A. Gelman, N. Sahar, N. Fluman, S. Siemion, and E. Bibi. (2012). Manipulating the drug/proton antiport stoichiometry of the secondary multidrug transporter MdfA. Proc. Natl. Acad. Sci. USA 109: 12473-12478.
Tomitori, H., K. Kashiwagi, K. Sakata, Y. Kakinuma, and K. Igarashi. (1999). Identification of a gene for a polyamine transport protein in yeast. J. Biol. Chem. 274: 3265-3267.
Truernit, E., J. Schmid, P. Epple, J. Illig, and N. Sauer. (1996). The sink-specific and stress-regulated Arabidopsis STP4 gene: enhanced expression of a gene encoding a monosaccharide transporter by wounding, elicitors, and pathogen challenge. Plant Cell 8: 2169-2182.
Truernit, E., R. Stadler, K. Baier, and N. Sauer. (1999). A male gametophyte-specific monosaccharide transporter in Arabidopsis. Plant J. 17: 191-201.
Truong, D.M., G. Kaler, A. Khandelwal, P.W. Swaan, and S.K. Nigam. (2008). Multi-level analysis of organic anion transporters 1, 3, and 6 reveals major differences in structural determinants of antiviral discrimination. J. Biol. Chem. 283(13): 8654-8663.
Truong-Bolduc, Q.C., J. Strahilevitz, and D.C. Hooper. (2006). NorC, a new efflux pump regulated by MgrA of Staphylococcus aureus. Antimicrob. Agents Chemother. 50: 1104-1107.
Truong-Bolduc, Q.C., P.M. Dunman, J. Strahilevitz, S.J. Projan, and D.C. Hooper. (2005). MgrA is a multiple regulator of two new efflux pumps in Staphylococcus aureus. J. Bacteriol. 187: 2395-2405.
Truong-Bolduc, Q.C., Y. Wang, and D.C. Hooper. (2021). Staphylococcus aureus Tet38 Efflux Pump Structural Modeling and Roles of Essential Residues in Drug Efflux and Host Cell Internalization. Infect. Immun. 89:.
Tsang, Y.P., A.G. Rodriguez, M.S. Warren, and J.D. Unadkat. (2025). Identification of selective substrates and inhibitors of the major human renal uptake transporters. Drug Metab Dispos 53: 100046.
Tse, Y.M., M. Yu, and J.S. Tsang. (2009). Topological analysis of a haloacid permease of a Burkholderia sp. bacterium with a PhoA-LacZ reporter. BMC Microbiol 9: 233.
Tsuchida, H., N. Anzai, H.J. Shin, M.F. Wempe, P. Jutabha, A. Enomoto, S.H. Cha, T. Satoh, M. Ishida, H. Sakurai, and H. Endou. (2010). Identification of a novel organic anion transporter mediating carnitine transport in mouse liver and kidney. Cell Physiol Biochem 25: 511-522.
Tsutsumi, R., B. Ueberheide, F.X. Liang, B.G. Neel, R. Sakai, and Y. Saito. (2024). Endocytic vesicles act as vehicles for glucose uptake in response to growth factor stimulation. Nat Commun 15: 2843.
Tu, G., T. Fu, G. Zheng, B. Xu, R. Gou, D. Luo, P. Wang, and W. Xue. (2024). Computational Chemistry in Structure-Based Solute Carrier Transporter Drug Design: Recent Advances and Future Perspectives. J Chem Inf Model 64: 1433-1455.
Tucker, D.F., J.T. Sullivan, K.A. Mattia, C.R. Fisher, T. Barnes, M.N. Mabila, R. Wilf, C. Sulli, M. Pitts, R.J. Payne, M. Hall, D. Huston-Paterson, X. Deng, E. Davidson, S.H. Willis, B.J. Doranz, R. Chambers, and J.B. Rucker. (2018). Isolation of state-dependent monoclonal antibodies against the 12-transmembrane domain glucose transporter 4 using virus-like particles. Proc. Natl. Acad. Sci. USA. [Epub: Ahead of Print]
Turner, M.S. and J.D. Helmann. (2000). Mutations in multidrug efflux homologs, sugar isomerases, and antimicrobial biosynthesis genes differentially elevate activity of the σX and σW factors in Bacillus subtilis. J. Bacteriol. 182: 5202-5210.
Uebanso, T., M. Fukui, C. Naito, T. Shimohata, K. Mawatari, and A. Takahashi. (2023). SLC16a6, mTORC1, and Autophagy Regulate Ketone Body Excretion in the Intestinal Cells. Biology (Basel) 12:.
Uebe, R. and D. Schüler. (2016). Magnetosome biogenesis in magnetotactic bacteria. Nat. Rev. Microbiol. 14: 621-637.
Uehara, M., A. Fukumoto, H. Omote, and M. Hiasa. (2024). Polyamine release and vesicular polyamine transporter expression in megakaryoblastic cells and platelets. Biochim. Biophys. Acta. Gen Subj 1868: 130610.
Uemura, T., K. Tachihara, H. Tomitori, K. Kashiwagi, K. Igarashi. (2005). Characteristics of the polyamine transporter TPO1 and regulation of its activity and cellular localization by phosphorylation. J. Biol. Chem. 280: 9646-9652.
Uldry, M., M. Ibberson, J.D. Horisberger, J.Y. Chatton, B.M. Riederer, and B. Thorens. (2001). Identification of a mammalian H+-myo-inositol symporter expressed predominantly in the brain. EMBO J. 20: 4467-4477.
Uldry, M., M. Ibberson, M. Hosokawa, and B. Thorens. (2002). GLUT2 is a high affinity glucosamine transporter. FEBS Lett. 524: 199-203.
Ullán, R.V., G. Liu, J. Casqueiro, S. Gutiérrez, O. Bañuelos, and J.F. Martín. (2002). The cefT gene of Acremonium chrysogenum C10 encodes a putative multidrug efflux pump protein that significantly increases cephalosporin C production. Mol. Genet. Genomics 267: 673-683.
Unkles SE., Karabika E., Symington VF., Cecile JL., Rouch DA., Akhtar N., Cromer BA. and Kinghorn JR. (2012). Alanine scanning mutagenesis of a high-affinity nitrate transporter highlights the requirement for glycine and asparagine residues in the two nitrate signature motifs. Biochem J. 447(1):35-42.
Unkles, S.E., K.L. Hawker, C. Grieve, E.I. Campbell, P. Montague, and J.R. Kinghorn. (1991). crnA encodes a nitrate transporter in Aspergillus nidulans. Proc. Natl. Acad. Sci. USA 88: 204-208.
Unkles, S.E., V.F. Symington, Z. Kotur, Y. Wang, M.Y. Siddiqi, J.R. Kinghorn, and A.D. Glass. (2011). Physiological and biochemical characterization of AnNitA, the Aspergillus nidulans high-affinity nitrite transporter. Eukaryot. Cell. 10: 1724-1732.
Unno, K., K. Taguchi, Y. Takagi, T. Hase, S. Meguro, and Y. Nakamura. (2023). Mouse Models with SGLT2 Mutations: Toward Understanding the Role of SGLT2 beyond Glucose Reabsorption. Int J Mol Sci 24:.
Uwai, Y., Y. Ozeki, T. Isaka, H. Honjo, and K. Iwamoto. (2011). Inhibitory effect of caffeic acid on human organic anion transporters hOAT1 and hOAT3: a novel candidate for food-drug interaction. Drug Metab Pharmacokinet 26: 486-493.
Vale, C., P.J. Godolphin, D. Fisher, P.W. Horby, M.N. Kosiborod, J.S. Hochman, K. Webster, J.P.T. Higgins, A.D. Althouse, O. Berwanger, R.H.M. Furtado, S.B. Gasparyan, R. Haynes, G.G. Koch, M. Landray, E. Leifer, J. Marshall, S. Murthy, M.D. Neal, N. Staplin, J. Diaz, J.A.C. Sterne, M. Shankar-Hari, and. (2024). Sodium-glucose co-transporter-2 inhibitors for hospitalised patients with COVID-19: a prospective meta-analysis of randomised trials. Lancet Diabetes Endocrinol 12: 735-747.
Valifard, M., A.R. Fernie, A. Kitashova, T. Nägele, R. Schröder, M. Meinert, B. Pommerrenig, D. Mehner-Breitfeld, C.P. Witte, T. Brüser, I. Keller, and H.E. Neuhaus. (2023). The novel chloroplast glucose transporter pGlcT2 affects adaptation to extended light periods. J. Biol. Chem. 299: 104741.
Vallon, V. (2020). Glucose transporters in the kidney in health and disease. Pflugers Arch. [Epub: Ahead of Print]
Valmeekam, V., Y.L. Loh, and M.J. San Francisco. (2001). Control of exuT activity for galacturonate transport by the negative regulator ExuR in Erwinia chrysanthemi EC16. Mol. Plant Microbe Interact. 14: 816-820.
Van Camp, B.M., R.R. Crow, Y. Peng, and M.F. Varela. (2007). Amino acids that confer transport of raffinose and maltose sugars in the raffinose permease (RafB) of Escherichia coli as implicated by spontaneous mutations at Val-35, Ser-138, Ser-139, Gly-389 and Ile-391. J. Membr. Biol. 220: 87-95.
van Geest, F.S., M.E. Meima, K.E. Stuurman, N.I. Wolf, M.S. van der Knaap, C.F. Lorea, F.O. Poswar, F. Vairo, N. Brunetti-Pierri, G. Cappuccio, P. Bakhtiani, S.A. de Munnik, R.P. Peeters, W.E. Visser, and S. Groeneweg. (2020). Clinical and functional consequences of C-terminal variants in MCT8: a case series. J Clin Endocrinol Metab. [Epub: Ahead of Print]
van Vliet, A.R., S. De Tito, E. Almacellas, and S.A. Tooze. (2023). Imaging ATG9A, a Multi-Spanning Membrane Protein. J Vis Exp.
van Wezel, G.P., K. Mahr, M. König, B.A. Traag, E.F. Pimentel-Schmitt, A. Willimek, and F. Titgemeyer. (2005). GlcP constitutes the major glucose uptake system of Streptomyces coelicolor A3(2). Mol. Microbiol. 55: 624-636.
Vancamp, P. and V.M. Darras. (2017). From zebrafish to human: A comparative approach to elucidate the role of the thyroid hormone transporter MCT8 during brain development. Gen Comp Endocrinol. [Epub: Ahead of Print]
Vardy, E., S. Steiner-Mordoch, and S. Schuldiner. (2005). Characterization of bacterial drug antiporters homologous to mammalian neurotransmitter transporters. J. Bacteriol. 187: 7518-7525.
Vasamsetti, B.M.K., K. Chon, C.Y. Yoon, J. Kim, J.Y. Choi, S. Hwang, and K.H. Park. (2023). Transcriptome Profiling of Etridiazole-Exposed Zebrafish () Embryos Reveals Pathways Associated with Cardiac and Ocular Toxicities. Int J Mol Sci 24:.
Västermark, &.#.1.9.7.;., J.A. Jacobsson, &.#.1.9.7.;. Johansson, R. Fredriksson, U. Gyllensten, and H.B. Schiöth. (2012). Polymorphisms in sh2b1 and spns1 loci are associated with triglyceride levels in a healthy population in northern Sweden. J Genet 91: 237-240.
Västermark, A. and M.H. Saier. (2014). Major Facilitator Superfamily (MFS) evolved without 3-transmembrane segment unit rearrangements. Proc. Natl. Acad. Sci. USA 111: E1162-1163.
Västermark, A., B. Lunt, and M. Saier. (2014). Major facilitator superfamily porters, LacY, FucP and XylE of Escherichia coli appear to have evolved positionally dissimilar catalytic residues without rearrangement of 3-TMS repeat units. J. Mol. Microbiol. Biotechnol. 24: 82-90.
Vela-Corcía, D., D. Aditya Srivastava, A. Dafa-Berger, N. Rotem, O. Barda, and M. Levy. (2019). MFS transporter from Botrytis cinerea provides tolerance to glucosinolate-breakdown products and is required for pathogenicity. Nat Commun 10: 2886.
Verheijen, F.W., E. Verbeek, N. Aula, C.E. Beerens, A.C. Havelaar, M. Joosse, L. Peltonen, R. Aula, H. Galjaard, P.J. van der Spek, and G.M. Mancini. (1999). A new gene, encoding an anion transporter, is mutated in sialic acid storage diseases. Nature Genet. 23: 462-465.
Versaw, W.K. (1995). A phosphate-repressible, high-affinity phosphate permease is encoded by the pho-5+ gene of Neurospora crassa. Gene 153: 135-139.
Vieira, N., M. Casal, B. Johansson, D.M. MacCallum, A.J. Brown, and S. Paiva. (2010). Functional specialization and differential regulation of short-chain carboxylic acid transporters in the pathogen Candida albicans. Mol. Microbiol. 75: 1337-1354.
Viigand, K., K. Tammus, and T. Alamäe. (2005). Clustering of MAL genes in Hansenula polymorpha: cloning of the maltose permease gene and expression from the divergent intergenic region between the maltose permease and maltase genes. FEMS Yeast Res 5: 1019-1028.
Vilhena, C., E. Kaganovitch, J.Y. Shin, A. Grünberger, S. Behr, I. Kristoficova, S. Brameyer, D. Kohlheyer, and K. Jung. (2017). A single-cell view of the BtsSR/YpdAB pyruvate sensing network in Escherichia coli and its biological relevance. J. Bacteriol. [Epub: Ahead of Print]
Villagra, N.A., A.A. Hidalgo, C.A. Santiviago, C.P. Saavedra, and G.C. Mora. (2008). SmvA, and not AcrB, is the major efflux pump for acriflavine and related compounds in Salmonella enterica serovar Typhimurium. J Antimicrob Chemother 62: 1273-1276.
Visser, W.E., N.J. Philp, T.B. van Dijk, W. Klootwijk, E.C. Friesema, J. Jansen, P.W. Beesley, A.G. Ianculescu, and T.J. Visser. (2009). Evidence for a homodimeric structure of human monocarboxylate transporter 8. Endocrinology 150: 5163-5170.
Visser, W.F., C.W. van Roermund, L. Ijlst, H.R. Waterham, and R.J. Wanders. (2007). Metabolite transport across the peroxisomal membrane. Biochem. J. 401: 365-375.
Vitrac, H., V.K.P.S. Mallampalli, M. Bogdanov, and W. Dowhan. (2019). The lipid-dependent structure and function of LacY can be recapitulated and analyzed in phospholipid-containing detergent micelles. Sci Rep 9: 11338.
Vitrac, H., V.K.P.S. Mallampalli, S. Azinas, and W. Dowhan. (2020). Structural and Functional Adaptability of Sucrose and Lactose Permeases from to the Membrane Lipid Composition. Biochemistry. [Epub: Ahead of Print]
Vitreschak, A.G., D.A. Rodionov, A.A. Mironov, and M.S. Gelfand. (2002). Regulation of riboflavin biosynthesis and transport genes in bacteria by transcriptional and translational attenuation. Nucleic Acids Res 30: 3141-3151.
Vogl, C., C.M. Klein, A.F. Batke, M.E. Schweingruber, and J. Stolz. (2008). Characterization of Thi9, a novel thiamine (Vitamin B1) transporter from Schizosaccharomyces pombe. J. Biol. Chem. 283: 7379-7389.
Volkova M., Mandikova J., Barta P., Navratilova L., Laznickova A. and Trejtnar F. (2015). The in vivo disposition and in vitro transmembrane transport of two model radiometabolites of DOTA-conjugated receptor-specific peptides labelled with (177) Lu. J Labelled Comp Radiopharm. 58(13-14):483-9.
Vollenweider, V., F. Roncoroni, and R. Kümmerli. (2024). Pyoverdine-antibiotic combination treatment: its efficacy and effects on resistance evolution in. Microlife 5: uqae021.
von Rozycki, T., M.R. Yen, E.E. Lende, and M.H. Saier, Jr. (2004). The YedZ family: possible heme binding proteins that can be fused to transporters and electron carriers. J. Mol. Microbiol. Biotechnol. 8: 129-140.
Wagai, S., A. Kasamatsu, M. Iyoda, F. Hayashi, K. Hiroshima, S. Yoshimura, I. Miyamoto, D. Nakashima, Y. Endo-Sakamoto, M. Shiiba, H. Tanzawa, and K. Uzawa. (2019). UNC93B1 promotes tumoral growth by controlling the secretion level of granulocyte macrophage colony-stimulating factor in human oral cancer. Biochem. Biophys. Res. Commun. 513: 81-87.
Wagenaars, F., P. Cenijn, M. Scholze, C. Frädrich, K. Renko, J. Köhrle, and T. Hamers. (2024). Screening for endocrine disrupting chemicals inhibiting monocarboxylate 8 (MCT8) transporter facilitated thyroid hormone transport using a modified nonradioactive assay. Toxicol In Vitro 96: 105770.
Walczak, I., A. Braczko, A. Paterek, F. Rolski, K. Urbanowicz, M. Tarnawska, R. Knapczyk, A. Parzuchowska, R.T. Smoleński, M. Hellmann, M. Mączewski, and B. Kutryb-Zając. (2025). Dapagliflozin, An SGLT2 Inhibitor, Improves Endothelial Cell Energy Metabolism Through Enhanced Mitochondrial Respiration. Cell Physiol Biochem 59: 235-251.
Walters, D.K., B.K. Arendt, and D.F. Jelinek. (2013). CD147 regulates the expression of MCT1 and lactate export in multiple myeloma cells. Cell Cycle 12: 3175-3183.
Wambo, T.O., L.Y. Chen, C. Phelix, and G. Perry. (2017). Affinity and path of binding xylopyranose unto E. coli xylose permease. Biochem. Biophys. Res. Commun. [Epub: Ahead of Print]
Wang C., Shen Y., Hou J., Suo F. and Bao X. (2013). An assay for functional xylose transporters in Saccharomyces cerevisiae. Anal Biochem. 442(2):241-8.
Wang M., Qi H., Li J., Xu Y. and Zhang H. (2015). Transmembrane transport of steviol glucuronide and its potential interaction with selected drugs and natural compounds. Food Chem Toxicol. 86:217-24.
Wang, C., F.Q. Zhao, J. Liu, and H. Liu. (2020). Short communication: The essential role of N-glycosylation in the transport activity of bovine peptide transporter 2. J Dairy Sci. [Epub: Ahead of Print]
Wang, C., L. Yang, A.A. Shah, E.S. Choi, and S.W. Kim. (2015). Dynamic interplay of multidrug transporters with TolC for isoprenol tolerance in Escherichia coli. Sci Rep 5: 16505.
Wang, C., X. Bao, Y. Li, C. Jiao, J. Hou, Q. Zhang, W. Zhang, W. Liu, and Y. Shen. (2015). Data set for cloning and characterization of heterologous transporters in Saccharomyces cerevisiae and identification of important amino acids for xylose utilization. Data Brief 4: 119-126.
Wang, D., H. Wu, J. Yang, M. Li, C. Ling, Z. Gao, H. Lu, H. Shen, and Y. Tang. (2022). Loss of SLC46A1 decreases tumor iron content in hepatocellular carcinoma. Hepatol Commun. [Epub: Ahead of Print]
Wang, J., T. Li, X. Wu, and Z. Zhao. (2014). Molecular cloning and functional analysis of a H+-dependent phosphate transporter gene from the ectomycorrhizal fungus Boletus edulis in southwest China. Fungal Biol 118: 453-461.
Wang, N., X. Jiang, S. Zhang, A. Zhu, Y. Yuan, H. Xu, J. Lei, and C. Yan. (2020). Structural basis of human monocarboxylate transporter 1 inhibition by anti-cancer drug candidates. Cell. [Epub: Ahead of Print]
Wang, Q. and M.E. Morris. (2007). The role of monocarboxylate transporter 2 and 4 in the transport of γ-hydroxybutyric acid in mammalian cells. Drug Metab Dispos 35: 1393-1399.
Wang, Q., H. Li, and A.F. Post. (2000). Nitrate assimilation genes of the marine diazotrophic, filamentous cyanobacterium Trichodesmium sp. strain WH9601. J. Bacteriol. 182: 1764-1767.